Smurf1 (MGI:MGI:1923038)
Organism: Mus musculus
Type: Gene Ontology causal activity model

Annotated activities:
- Smurf1 acts causally upstream of or within negative regulation of ossification [mutant phenotype: PMID 15820682]
- Smurf1 acts causally upstream of or within protein ubiquitination [mutant phenotype: PMID 15820682]